(S)-Scoulerine
KEGG compound C02106
Also called: (13aS)-5,8,13,13a-Tetrahydro-3,10-dimethoxy-6H-dibenzo[a,g]quinolizine-2,9-diol

[Properties]
  Formula: C19H21NO4
  Exact mass: 327.1471
  Mol weight: 327.37

[Reactions]
  (S)-Reticuline + Oxygen <=> (S)-Scoulerine + Hydrogen peroxide (R03831, EC 1.21.3.3)
  (S)-Scoulerine + [Reduced NADPH---hemoprotein reductase] + Oxygen <=> (S)-Cheilanthifoline + [Oxidized NADPH---hemoprotein reductase] + 2 H2O (R03834, EC 1.14.19.65)
  S-Adenosyl-L-methionine + (S)-Scoulerine <=> S-Adenosyl-L-homocysteine + Isocorypalmine (R03835, EC 2.1.1.117)
  (S)-Scoulerine + [Reduced NADPH---hemoprotein reductase] + Oxygen <=> (S)-Nandinine + [Oxidized NADPH---hemoprotein reductase] + 2 H2O (R11405, EC 1.14.19.73)

[Pathways]
  Isoquinoline alkaloid biosynthesis (map00950)
  Biosynthesis of alkaloids derived from shikimate pathway (map01063)
  Metabolic pathways (map01100)
  Biosynthesis of secondary metabolites (map01110)

[Modules]
  Sanguinarine biosynthesis, (S)-reticuline => sanguinarine (M00945)
  Noscapine biosynthesis, (S)-reticuline => noscapine (M00946)

[Classification]
  Phytochemical compounds > Alkaloids > Alkaloids derived from tyrosine > Isoquinoline alkaloids

[Cross-references]
  CAS: 6451-73-6
  PubChem: 5188
  KNApSAcK: C00026092
  PDB-CCD: SLX[PDBj]
  NIKKAJI: J92.838K
